MNXR143267: Phosphatidic acid synthase (Ecoli)

Reaction: 5 Cis-tetradec-7-enoyl-[acyl-carrier protein] (n-C14:1) (MNXM162426) + 50 sn-glycerol 3-phosphate (MNXM66) + 36 palmitoyl-[acyl-carrier protein] (MNXM728536) + 2 myristoyl-[acyl-carrier protein] (MNXM728548) + 7 Cis-hexadec-9-enoyl-[acyl-carrier protein] (n-C16:1) (MNXM89949) + 50 Cis-octadec-11-enoyl-[acyl-carrier protein] (n-C18:1) (MNXM89950) = Phosphatidate (E.coli) (MNXM729315) + 100 acyl carrier protein
Not balanced or not checked.
Compounds:
- Cis-tetradec-7-enoyl-[acyl-carrier protein] (n-C14:1) (MNXM162426; biggM:tdeACP), C14H25OS*, charge 0, SMILES [*]SC(=O)CCCCCCC/C=C/CCCC
- sn-glycerol 3-phosphate (MNXM66; chebi:57597), C3H7O6P, charge -2, SMILES O=P([O-])([O-])OC[C@H](O)CO
- palmitoyl-[acyl-carrier protein] (MNXM728536; chebi:5697), C16H31OS*, charge 0, SMILES [*]SC(=O)CCCCCCCCCCCCCCC
- myristoyl-[acyl-carrier protein] (MNXM728548; chebi:50651), C14H27OS*, charge 0, SMILES [*]SC(=O)CCCCCCCCCCCCC
- Cis-hexadec-9-enoyl-[acyl-carrier protein] (n-C16:1) (MNXM89949; biggM:hdeACP), C27H49N2O8PS*, charge -1, SMILES [*]OP(=O)([O-])OCC(C)(C)C(O)C(=O)NCCC(=O)NCCSC(=O)CCCCCCCC=CCCCCCC
- Cis-octadec-11-enoyl-[acyl-carrier protein] (n-C18:1) (MNXM89950; biggM:octeACP), C29H53N2O8PS*, charge -1, SMILES [*]OP(=O)([O-])OCC(C)(C)C(O)C(=O)NCCC(=O)NCCSC(=O)CCCCCCCCCCCCCCCC=C
- Phosphatidate (E.coli) (MNXM729315; biggM:pa_EC)
- acyl carrier protein (named as in the source reaction)

The same reaction in each source database:
- BiGG PASYN_EC (Phosphatidic acid synthase (Ecoli)): 2 Acyl carrier protein + 0.02 Phosphatidate  (E.coli) = Glycerol 3-phosphate + 0.14 Cis-hexadec-9-enoyl-[acyl-carrier protein] (n-C16:1) + 0.04 Myristoyl-ACP (n-C14:0ACP) + Cis-octadec-11-enoyl-[acyl-carrier protein] (n-C18:1) + 0.72 Palmitoyl-ACP (n-C16:0ACP) + 0.1 Cis-tetradec-7-enoyl-[acyl-carrier protein] (n-C14:1)
